# Magnoloside B
KEGG compound C17679

Properties:
Formula: C35H46O20
Exact mass: 786.2582
Mol weight: 786.7277

Cross-references:
PubChem: 96024021
ChEBI: 81269
